Organism: Homo sapiens
Source: DisGeNet, disease

Members (44):
ADIPOQ, ATG16L1, BACH2, CCL2, CCNY, CIBAR2, CRP, DENND1B, DNMT3A, ERAP2, FN1, FPR2, FUT2, GPBAR1, HLA-DRB1, IFNG, IGF1, IL10, IL12B, IL23R, IL2RA, IL6, IRGM, LEP, MST1, MTHFR, NCF4, NKX2-3, NLRP3, NOD2, NR1H4, PHOX2B, PPARA, PPARG, PTPN2, SLC11A1, SMAD3, TAGAP, TCF7, TLR4, TLR9, TNF, TYK2, VTN

Category: Regional enteritis